A lipid-related gene of Homo sapiens (LIPID MAPS Proteome Database).

EC Number: 2.7.1.149
Summary: The protein encoded by this gene catalyzes the phosphorylation of phosphatidylinositol-5-phosphate on the fourth hydroxyl of the myo-inositol ring to form phosphatidylinositol-5,4-bisphosphate. This gene is a member of the phosphatidylinositol-5-phosphate 4-kinase family. The encoded protein sequence does not show similarity to other kinases, but the protein does exhibit kinase activity. Additionally, the encoded protein interacts with p55 TNF receptor. [provided by RefSeq, Jul 2008]
Biophysicochemical Properties: Kinetic parameters: KM=30 uM for phosphatidylinositol-5- phosphate ; Vmax=0.2 pmol/min/ug enzyme ;
Catalytic Activity: ATP + 1-phosphatidyl-1D-myo-inositol 5- phosphate = ADP + 1-phosphatidyl-1D-myo-inositol 4,5-bisphosphate.
Function: Participates in the biosynthesis of phosphatidylinositol 4,5-bisphosphate.
Ptm: Ubiquitinated by the SPOP/CUL3 complex. Ubiquitination is stimulated by PtdIns5P levels.
Similarity: Contains 1 PIPK domain. {ECO
Subcellular Location: Endoplasmic reticulum membrane {ECO
Subunit: Homodimer. Binds TNFRSF1A. Interacts with PIP4K2A. Interaction with PIP4K2A suppresses ubiquitination by the SPOP/ CUL3 complex. {ECO
Tissue Specificity: Highly expressed in brain, heart, pancreas, skeletal muscle and kidney. Detected at lower levels in placenta, lung and liver.
BioCyc pathways: 3-phosphoinositide biosynthesis; D-myo-inositol (1,4,5)-trisphosphate biosynthesis
Reactome pathways: Synthesis of PIPs at the plasma membrane
GO function: 1-phosphatidylinositol-4-phosphate 5-kinase activity (IDA); 1-phosphatidylinositol-5-phosphate 4-kinase activity (IEA); ATP binding (IEA); receptor signaling protein activity (TAS)
GO process: cell surface receptor signaling pathway (TAS); intracellular signal transduction (TAS); phosphatidylinositol biosynthetic process (TAS); phosphatidylinositol phosphorylation (IDA); phospholipid metabolic process (TAS); small molecule metabolic process (TAS)
GO component: cytosol (TAS); endoplasmic reticulum (IEA); nucleus (IEA); plasma membrane (IEA)
Domains: Phosphatidylinositol-4-phosphate 5-kinase; Phosphatidylinositol-4-phosphate 5-kinase, C-terminal; Phosphatidylinositol-4-phosphate 5-kinase, N-terminal domain; Phosphatidylinositol-4-phosphate 5-kinase, core; Phosphatidylinositol-4-phosphate 5-kinase, core, subgroup

Together, these records describe PIP4K2B, phosphatidylinositol-5-phosphate 4-kinase, type II, beta (Homo sapiens).